Automatic matches of the figure's words to Homo sapiens gene names (unchecked): HK2, GCK, GPI, PFKP, ALDOB, ALDOC, GAPDH, LDHA, PGAM2, ENO1, PKLR, PCK2, PC, MPC2, DLAT, DLD

Caption: Example of difference between LW and MS at fetal gestational age 110: pathway of Gluconeogenesis. This figure represents the metabolic pathway of glycolysis and gluconeogenesis. Genes circled in orange (GPI, GBP2, PDHA1, DLD) are up-regulated at day 110 in KEGG pathway gluconeogenesis in both extreme breeds. Genes circled in red (PGK1, PCK2, LDHA) are up-regulated at day 110 in KEGG pathway gluconeogenesis in MS only. Box-plots of PCK2, PGK1 and LDHA are added and allow to observe up-regulated genes at day 110 in MS only. The gene expression were log2 transformed. The red-circled genes illustrate the difference of maturity between MS and LW.
Paper: Muscle transcriptomic investigation of late fetal development identifies candidate genes for piglet maturity. Valentin Voillet, et al. BMC Genomics. 2014;15(1):797. PMC4287105, F3
Pathway figure: Example of difference between LW and MS at fetal gestational age 110: pathway of Gluconeogenesis
